Arylsulfatase G (gene ARSG, UniProt Q96EG1, HMDBP07458, locus 17q24.2); also called ASG

Organism: Homo sapiens
EC: 3.1.6.1, 3.1.6.15
Location: Lysosome
General function: Inorganic ion transport and metabolism
Specific function: Displays arylsulfatase activity at acidic pH with pseudosubstrates, such as p-nitrocatechol sulfate and also, but with lower activity, p-nitrophenyl sulfate and 4- methylumbelliferyl sulfate
Domains: Sulfatase (PF00884)

Associated metabolites:
Calcium

Gene Ontology:
Function: hydrolase activity, acting on ester bonds; catalytic activity; hydrolase activity; sulfuric ester hydrolase activity
Process: metabolic process

References:
PMID 15489334, PMID 12975309, PMID 10231032, PMID 12461688, PMID 18283100